Reaction: ethanolamine + 18:2-18:3-PS = 18:2-18:3-PE + L-serine
Mass and charge balanced.
Compounds:
- ethanolamine (MNXM218; chebi:57603), C2H8NO, charge 1, SMILES [NH3+]CCO
- 18:2-18:3-PS (MNXM32572; chebi:191333), C42H71NO10P, charge -1, SMILES CC/C=C\C/C=C\C/C=C\CCCCCCCC(=O)O[C@H](COC(=O)CCCCCCC/C=C\C/C=C\CCCCC)COP(=O)([O-])OC[C@H]([NH3+])C(=O)[O-]
- 18:2-18:3-PE (MNXM32570; chebi:191319), C41H72NO8P, charge 0, SMILES CC/C=C\C/C=C\C/C=C\CCCCCCCC(=O)O[C@H](COC(=O)CCCCCCC/C=C\C/C=C\CCCCC)COP(=O)([O-])OCC[NH3+]
- L-serine (MNXM737787; chebi:33384), C3H7NO3, charge 0, SMILES [NH3+][C@@H](CO)C(=O)[O-]

The same reaction in each source database:
- ModelSEED: L-Serine + 1-(9Z,12Z-octadecadienoyl)-2-(9Z,12Z,15Z-octadecatrienoyl)-sn-glycero-3-phosphoethanolamine = Aminoethanol + 1-(9Z,12Z-octadecadienoyl)-2-(9Z,12Z,15Z-octadecatrienoyl)-sn-glycero-3-phosphoserine

Names: RXNQT-4284.c

Source identifiers: ModelSEED rxn37852
MetaNetX MNXR182499
